Polycistronic mtRNA processing
Homo sapiens, MitoCarta3.0 (Rath et al. 2021, PMID:33174596)

Parent terms: is a mtRNA metabolism

Members (13):
- HSD17B10 (hydroxysteroid 17-beta dehydrogenase 10): (matrix)
- FASTKD4 (FASTK mitochondrial RNA regulator 4): (matrix)
- FASTKD5 (FASTK mitochondrial RNA regulator 5): (matrix)
- TRMT10C (tRNA methyltransferase 10C, mitochondrial RNase P subunit): (matrix)
- YBEY (ybeY metalloendoribonuclease): (matrix)
- PRORP (protein only RNase P catalytic subunit): (matrix)
- FASTKD3 (FASTK mitochondrial RNA regulator 3): (matrix)
- FASTKD1 (FASTK mitochondrial RNA regulator 1): (matrix)
- FASTKD2 (FASTK mitochondrial RNA regulator 2): (matrix)
- FASTK (Fas activated serine/threonine kinase): (inner membrane)
- ELAC2 (elaC ribonuclease Z 2): (matrix)
- PTCD2 (pentatricopeptide repeat domain 2): (matrix)
- GRSF1 (G-rich RNA sequence binding factor 1): (matrix)
